U2AF1: innate immunity interactions
Curated in InnateDB. Organism: Homo sapiens.

RNF2 (RING1B) physically associates with U2AF1 (physical association). anti bait coimmunoprecipitation, epithelial cell, prostate gland, PMID 24457600